Organism: Arabidopsis thaliana
Source: PlantGSEA

Genes (50):
- AGP1 (arabinogalactan protein 1)
- APC1 (Mitochondrial substrate carrier family protein)
- AT1G20100 (DNA ligase-like protein)
- AT1G20823 (RING/U-box superfamily protein)
- AT1G66500 (Pre-mRNA cleavage complex II)
- AT1G75860 (DNA ligase)
- AT2G21180 (uncharacterized protein)
- AT2G23120 (Late embryogenesis abundant protein, group 6)
- AT2G25510 (uncharacterized protein)
- AT2G29670 (Tetratricopeptide repeat (TPR)-like superfamily protein)
- AT2G41090 (Calcium-binding EF-hand family protein)
- AT3G21920 (cysteine-rich repeat secretory protein, putative (DUF26))
- AT3G21930 (cysteine-rich repeat secretory protein)
- AT3G22060 (Receptor-like protein kinase-related family protein)
- AT4G18280 (glycine-rich cell wall protein-like protein)
- AT4G21570 (organic solute transporter ostalpha protein (DUF300))
- AT4G36010 (Pathogenesis-related thaumatin superfamily protein)
- AT5G12940 (Leucine-rich repeat (LRR) family protein)
- AT5G42530 (uncharacterized protein)
- AT5G54170 (Polyketide cyclase/dehydrase and lipid transport superfamily protein)
- BGLU18 (beta glucosidase 18)
- COR15A (cold-regulated 15a)
- COR47 (cold-regulated 47)
- DEAR3 (DREB and EAR motif protein 3)
- DREB2A (DRE-binding protein 2A)
- EMB2770 (pre-mRNA splicing factor-like protein)
- ERD10 (Dehydrin family protein)
- ERD7 (Senescence/dehydration-associated protein-like protein)
- FER1 (ferretin 1)
- HMT3 (homocysteine S-methyltransferase 3)
- HR4 (homolog of RPW8 4)
- HSFA3 (heat shock transcription factor A3)
- KIN2 (stress-responsive protein (KIN2) / stress-induced protein (KIN2) / cold-responsive protein (COR6.6) / cold-regulated protein (COR6.6))
- LEA (dehydrin LEA)
- LEA14 (Late embryogenesis abundant protein)
- LTI30 (dehydrin family protein)
- LTI78 (low-temperature-responsive protein 78 (LTI78) / desiccation-responsive protein 29A (RD29A))
- NEET (2 iron, 2 sulfur cluster binding protein)
- NFXL1 (NF-X-like 1)
- PYL7 (PYR1-like 7)
- RD20 (Caleosin-related family protein)
- SERK5 (somatic embryogenesis receptor-like kinase 5)
- SRC2 (soybean gene regulated by cold-2)
- STZ (salt tolerance zinc finger)
- TCH3 (Calcium-binding EF hand family protein)
- TCH4 (Xyloglucan endotransglucosylase/hydrolase family protein)
- UBQ14 (Ubiquitin family protein)
- VSP1 (vegetative storage protein 1)
- VSP2 (vegetative storage protein 2)
- ZAT6 (6)

Gene list: YOH_DREB2A_HEAT_STRESS_RESPONSE_DN
Microarray analysis of DREB2A knockout plants subjected to 1-h heat-shock treatment. Genes with fold change of <0.5
Collection: other
